Col10a1 (MGI:MGI:88445)
GO-CAM causal activity model. Organism: Mus musculus.

Other statements:
- Col10a1 (located in cell cortex (part of chondrocyte)) [PMID 9008714]
- Col10a1 (located in extracellular matrix (part of epiphyseal plate)) [PMID 22206015]
- Col10a1 (located in extracellular matrix (part of hypertrophic cartilage zone)) [PMID 9449075]
- Col10a1 (part of collagen trimer (part of epiphyseal plate hypertrophic zone)) [PMID 20812917]
- Col10a1 (part of collagen trimer (part of femur)) [PMID 20812917]
- Col10a1 (part of signaling receptor complex) [PMID 16806867]